# E2F1-p107-cyclinA complex

Organism: Homo sapiens

## Subunits
Cyclin-A2 (CCNA2, UniProt P20248). Essential for the control of the cell cycle at the G1/S (start) and the G2/M (mitosis) transitions.
Transcription factor E2F1 (E2F1, UniProt Q01094). Transcription activator that binds DNA cooperatively with DP proteins through the E2 recognition site, 5'-TTTC[CG]CGC-3' found in the promoter region of a number of genes whose products are involved in cell cycle regulation or in DNA replication. The DRTF1/E2F complex functions in the control of cell-cycle progression from G1 to S phase. E2F1 binds preferentially RB1 in a cell-cycle dependent manner. It can mediate both cell proliferation and TP53/p53-dependent apoptosis. Blocks adipocyte differentiation by binding to specific promoters repressing CEBPA binding to its target gene promoters (PubMed:20176812). Positively regulates transcription of RRP1B (PubMed:20040599).
Retinoblastoma-like protein 1 (RBL1, UniProt P28749). Key regulator of entry into cell division. Directly involved in heterochromatin formation by maintaining overall chromatin structure and, in particular, that of constitutive heterochromatin by stabilizing histone methylation. Recruits and targets histone methyltransferases SUV420H1 and SUV420H2, leading to epigenetic transcriptional repression. Controls histone H4 'Lys-20' trimethylation. Probably acts as a transcription repressor by recruiting chromatin-modifying enzymes to promoters. Potent inhibitor of E2F-mediated trans-activation. Forms a complex with adenovirus E1A and with SV40 large T antigen. May bind and modulate functionally certain cellular proteins with which T and E1A compete for pocket binding. May act as a tumor suppressor.